A drug

Properties:
  Formula: C27H31N7OS
  Exact mass: 501.2311
  Mol weight: 501.65

Efficacy:
  Antihypertensive, Angiotensin II receptor antagonist

Targets:
  AGTR1

Pathways of the targets:
  Neuroactive ligand-receptor interaction (hsa04080)
  Adrenergic signaling in cardiomyocytes (hsa04261)
  Vascular smooth muscle contraction (hsa04270)
  Renin-angiotensin system (hsa04614)

Interactions:
  Drug interaction

Class:
  Cardiovascular agent
  DG01925  Renin-angiotensin system inhibitor
  DG01495  Angiotensin II receptor antagonist
  DG03231  Antihypertensive
  DG01495  Angiotensin II receptor antagonist

This drug is Fimasartan (INN).
KEGG drug D10556

Classification:
  Anatomical Therapeutic Chemical (ATC) classification > C CARDIOVASCULAR SYSTEM > C09 AGENTS ACTING ON THE RENIN-ANGIOTENSIN SYSTEM > C09C ANGIOTENSIN II RECEPTOR BLOCKERS (ARBs), PLAIN > C09CA Angiotensin II receptor blockers (ARBs), plain > C09CA10 Fimasartan
  Drug groups > Cardiovascular agent > DG01925  Renin-angiotensin system inhibitor > DG01495  Angiotensin II receptor antagonist
  Drug groups > Cardiovascular agent > DG03231  Antihypertensive > DG01495  Angiotensin II receptor antagonist
  Target-based classification of drugs > G Protein-coupled receptors > Rhodopsin family > Angiotensin > AGTR1

Comment:
  ATC code: C09CA10

Cross-references:
  CAS: 247257-48-3
  PubChem: 254741518
